MNXR111692: 4-fluorocyclohexadiene-cis,cis-1,2-diol-1-carboxylate:NAD+oxidoreductase (decarboxylating)

Reaction: NADH (MNXM10) + CO2 (MNXM13) + H(+) (MNXM1) + 4-Fluorocatechol (MNXM4363) = 4-Fluorocyclohexadiene-cis,cis-1,2-diol-1-carboxylate (MNXM6879) + NAD(+) (MNXM8)
Mass and charge balanced.
Compounds:
- NADH (MNXM10; chebi:57945), C21H27N7O14P2, charge -2, SMILES NC(=O)C1=CN([C@@H]2O[C@H](COP(=O)([O-])OP(=O)([O-])OC[C@H]3O[C@@H](N4C=NC5=C4N=CN=C5N)[C@H](O)[C@@H]3O)[C@@H](O)[C@H]2O)C=CC1
- CO2 (MNXM13; chebi:16526), CO2, charge 0, SMILES O=C=O
- H(+) (MNXM1; mnx:PROTON), H, charge 1, SMILES [H+]
- 4-Fluorocatechol (MNXM4363; chebi:80515), C6H5FO2, charge 0, SMILES OC1=C(O)C=C(F)C=C1
- 4-Fluorocyclohexadiene-cis,cis-1,2-diol-1-carboxylate (MNXM6879; chebi:80522), C7H7FO4, charge 0, SMILES O=C(O)[C@@]1(O)C=CC(F)=C[C@@H]1O
- NAD(+) (MNXM8; chebi:57540), C21H26N7O14P2, charge -1, SMILES NC(=O)C1=CC=C[N+]([C@@H]2O[C@H](COP(=O)([O-])OP(=O)([O-])OC[C@H]3O[C@@H](N4C=NC5=C4N=CN=C5N)[C@H](O)[C@@H]3O)[C@@H](O)[C@H]2O)=C1
EC numbers: 1.3.1.25 (1,6-dihydroxycyclohexa-2,4-diene-1-carboxylate dehydrogenase)

The same reaction in each source database:
- KEGG R08113 (4-fluorocyclohexadiene-cis,cis-1,2-diol-1-carboxylate:NAD+oxidoreductase (decarboxylating)): 4-Fluorocyclohexadiene-cis,cis-1,2-diol-1-carboxylate + NAD+ <=> 4-Fluorocatechol + NADH + CO2 + H+
- ModelSEED rxn07901 (4-fluorocyclohexadiene-cis,cis-1,2-diol-1-carboxylate:NAD+oxidoreductase (decarboxylating); 4-fluorocyclohexadiene-cis,cis-1,2-diol-1-; R08113; carboxylate:NAD+oxidoreductase (decarboxylating)): NAD + 4-Fluorocyclohexadiene-cis,cis-1,2-diol-1-carboxylate = NADH + CO2 + 4-Fluorocatechol
